Ligand: AT4G34600
Organism: Arabidopsis thaliana

Receptors in cell-cell communication lists:
1. GSO1 (LRR receptor-like serine/threonine-protein kinase GSO1): listed by PlantPhoneDB; from literature
2. GSO2 (LRR receptor-like serine/threonine-protein kinase GSO2): listed by PlantPhoneDB; from literature